Abraxas2 (MGI:MGI:1926116)
Organism: Mus musculus
Type: Gene Ontology causal activity model

Annotated activities:
- Abraxas2 acts causally upstream of or within cellular response to freezing [genetic interaction: PMID 22974638]
- Abraxas2 has protein binding; input Atf4 [physical interaction: PMID 22974638]
- Abraxas2 has protein binding; input Brcc3 [physical interaction: PMID 22974638]
- Abraxas2 has protein binding; input Ubc [physical interaction: PMID 22974638]
- Abraxas2 has protein binding; input Atf5 [physical interaction: PMID 22974638]
- Abraxas2 has protein binding; input Jund [physical interaction: PMID 22974638]
Other statements:
- Abraxas2 (located in cytoplasm) [direct assay: PMID 22974638]
- Abraxas2 (located in nucleus) [direct assay: PMID 22974638]